Pathway figure: Molecular Mechanisms Involved in the Hypertrophic Scars Post-Burn Injury
Paper: The Molecular Mechanisms Involved in the Hypertrophic Scars Post-Burn Injury. Mugdha Pradhan, et al. Yale J Biol Med. 2023 Dec;96(4):549-563. PMC10751863, F2
Automatic matches of the figure's words to Homo sapiens gene names (unchecked): YAP1, TAFAZZIN, WWTR1, RPS4X, AGER, CD14, CD163, CD163L1, CD207, CD209, CD36, CD68, CLEC7A, COLEC12, CXCL16, LY75, MARCO, MEGF10, MRC1, MSR1, OLR1, SCARA3, SCARA5, SCARB1, SCARB2, SCARF1, SCARF2, SSC4D, SSC5D, STAB1, STAB2, MAP3K10, MPST, TAM, MSTO1, LATS1, LATS2

Caption: Effect of Burn injury on Hippo signaling pathway in normal skin tissue. Second-degree deep burn injuries lead to formation of hypertrophic scars. The burn injury leads to conversion of fibroblasts to myofibroblasts. Within these myofibroblasts, there is dysregulation of Hipposignaling pathway, which does not lead to phosphorylation of MST and LATS proteins, due to non-phosphorylation of these upstream proteins, the YAP protein remains unphosphorylated, and the unphosphorylated YAP enters the nucleus, which leads to activation of cell proliferation genes. The net result is excessive proliferation of myofibroblasts.
